A compound

Properties:
- Formula: C2H6N2O2
- Exact mass: 90.0429
- Mol weight: 90.08

Reactions:
- UDP-glucose + this compound <=> UDP + Cycasin (R03547, EC 2.4.1.171)

This compound is Methylazoxymethanol.
KEGG compound C02390
Also called: CH3-N(O)=N-CH2OH

Cross-references:
- CAS: 590-96-5
- PubChem: 5426
- ChEBI: 181395 29323
- NIKKAJI: J1.642J
